Reaction: Lecithin + H2O = 3-Lysolecithin + Fatty acid
Not balanced or not checked.
Compounds:
- Lecithin (MNXM1107699; seedM:cpd11624), C10H18NO8P*2, charge 0, SMILES [*]C(=O)OCC(COP(=O)([O-])OCC[N+](C)(C)C)OC([*])=O
- H2O (WATER; mnx:WATER), H2O, charge 0, SMILES [H]O[H]
- 3-Lysolecithin (MNXM733538; seedM:cpd02603), C9H19NO7P*, charge 0, SMILES [*]C(=O)O[C@H](CO)COP(=O)([O-])OCC[N+](C)(C)C
- Fatty acid (MNXM739622; seedM:cpd19000), CHO2*, charge 0, SMILES [*]C(=O)O[H]

The same reaction in each source database:
- ModelSEED: H2O + Lecithin = H+ + 3-Lysolecithin + Fatty acid

Names: Phosphatidylcholine 1-acylhydrolase; R01316; phospholipase A1
EC numbers: 3.1.1.32 (phospholipase A1)
Source identifiers: ModelSEED rxn15170
MetaNetX MNXR173176
